Causal activity model. Organism: Mus musculus.

1. activity of Umod [mutant phenotype: PMID 14665435]
   is causally upstream of or within defense response to Gram-negative bacterium [mutant phenotype: PMID 14665435]
Other statements:
- Umod
- defense response to Gram-negative bacterium
- molecular_function

Gene products: Umod

Model: Mouse Umod PMID:14665435